Glioma of Brain, Familial
Organism: Homo sapiens
Source: DisGeNet, disease

Members (4):
ERBB2, H3-3A, H3C11, IDH2